A pathway in Saccharomyces cerevisiae.

Interactions (the order is not curated; it follows the arrows of the diagram):
1. Fatty Acid Degradation leads to Acetyl-CoA
2. Acetyl-CoA is converted to HMG-CoA (catalysed by ERG13)
3. HMG-CoA is converted to Mevalonate (catalysed by HMG1)
4. Mevalonate is converted to (R)-5-Phosphomevalonate (catalysed by ERG12)
5. (R)-5-Phosphomevalonate is converted to Mevalonate-5-PP (catalysed by PMVK)
6. Mevalonate-5-PP is converted to Delta-Isopentenyl-5-PP (catalysed by MVD1)
7. Delta-Isopentenyl-5-PP <=> DiMethylally-PP (catalysed by IDI1)
8. Delta-Isopentenyl-5-PP is converted to trans-trans-farnesyl-pp
9. DiMethylally-PP is converted to Geranyl-PP (catalysed by ERG20)
10. Geranyl-PP is converted to trans-trans-farnesyl-pp (catalysed by ERG20)
11. trans-trans-farnesyl-pp is converted to Squalene (catalysed by ERG9)
12. Squalene is converted to Squalene-2,3-Epoxide (catalysed by ERG1)
13. Squalene-2,3-Epoxide is converted to Lanosterol (catalysed by ERG7)
14. Lanosterol leads to Lathosterol (catalysed by ERG26, ERG25, ERG11; dashed line)
15. Lathosterol is converted to 7-dehydro Cholesterol (catalysed by ERG3)
16. 7-dehydro Cholesterol is converted to Cholesterol (catalysed by DHCR7)

Genes and proteins (13): ERG9, ERG7, ERG12, ERG3, HMG1, IDI1, ERG26, MVD1, ERG11, ERG25, ERG1, ERG20, ERG13

Metabolites: Squalene-2,3-Epoxide, 7-dehydro Cholesterol, Mevalonate-5-PP, Lanosterol (CHEBI:16521), Mevalonate, HMG-CoA (CHEBI:15467), trans-trans-farnesyl-pp, (R)-5-Phosphomevalonate (CHEBI:17436), Delta-Isopentenyl-5-PP, Acetyl-CoA (CAS 72-89-9), Squalene (CHEBI:15440), Lathosterol (CAS 80-99-9), Cholesterol (CAS 57-88-5)

Pathway name: Cholesterol biosynthesis
Saccharomyces cerevisiae pathway, WikiPathways WP132
Classified as: cholesterol biosynthetic pathway

Cholesterol is a waxy steroid metabolite found in the cell membranes and transported in the blood plasma of all animals. It is an essential structural component of mammalian cell membranes, where it is required to establish proper membrane permeability and fluidity. In addition, cholesterol is an important component for the manufacture of bile acids, steroid hormones, and several fat-soluble vitamins. Cholesterol is the principal sterol synthesized by animals, but small quantities are synthesized in other eukaryotes, such as plants and fungi. It is almost completely absent among prokaryotes, which include bacteria.

Source: Wikipedia

Notes on components:
- ERG26: NAD(P) dependent steroid dehydrogenase-like
References:
- Bard M et al. (1996) Cloning and characterization of ERG25, the Saccharomyces cerevisiae gene encoding C-4 sterol methyl oxidase. Proc Natl Acad Sci U S A. PMID 8552601
- Sagami H et al. (1993) Geranylgeranyl diphosphate synthase catalyzing the single condensation between isopentenyl diphosphate and farnesyl diphosphate. J Biochem. PMID 8407863
- Gaylor JL (2002) Membrane-bound enzymes of cholesterol synthesis from lanosterol. Biochem Biophys Res Commun. PMID 11969204
- Liu XY et al. (1999) The gene mutated in bare patches and striated mice encodes a novel 3beta-hydroxysteroid dehydrogenase. Nat Genet. PMID 10369263
- Ohashi M et al. (2003) Localization of mammalian NAD(P)H steroid dehydrogenase-like protein on lipid droplets. J Biol Chem. PMID 12837764
- Noshiro M et al. (1997) Structural and evolutionary studies on sterol 14-demethylase P450 (CYP51), the most conserved P450 monooxygenase: I. Structural analyses of the gene and multiple sizes of mRNA. J Biochem. PMID 9498553
- Li L et al. (1996) Characterization of yeast methyl sterol oxidase (ERG25) and identification of a human homologue. J Biol Chem. PMID 8663358